Equation: an N(6)-methyladenosine in mRNA + 2-oxoglutarate + O2 = an adenosine in mRNA + formaldehyde + succinate + CO2
Left side:
- an N(6)-methyladenosine in mRNA: GENERIC:12417; reactive part N(6)-methyladenosine 5'-phosphate residue (CHEBI:74449)
- 2-oxoglutarate [2-oxoglutarate(2−)]: CHEBI:16810; formula C5H4O5, charge -2; SMILES O=C([O-])CCC(=O)C(=O)[O-]
- O2 [dioxygen]: CHEBI:15379; formula O2, charge 0; SMILES O=O
Right side:
- an adenosine in mRNA: GENERIC:12414; reactive part AMP residue (CHEBI:74411)
- formaldehyde: CHEBI:16842; formula CH2O, charge 0; SMILES C=O
- succinate [succinate(2−)]: CHEBI:30031; formula C4H4O4, charge -2; SMILES O=C([O-])CCC(=O)[O-]
- CO2 [carbon dioxide]: CHEBI:16526; formula CO2, charge 0; SMILES O=C=O
Reaction SMILES (left to right): *O[C@H]1[C@@H](O)[C@H](N2C=NC3=C(NC)N=CN=C32)O[C@@H]1COP(*)(=O)[O-].O=C([O-])CCC(=O)C(=O)[O-].O=O>>*O[C@H]1[C@@H](O)[C@H](N2C=NC3=C2N=CN=C3N)O[C@@H]1COP(*)(=O)[O-].[H]C([H])=O.O=C([O-])CCC(=O)[O-].O=C=O
Status: approved, chemically balanced.

Enzymes curated in Swiss-Prot (17 proteins, 12 organisms):
- Arabidopsis thaliana (Mouse-ear cress): ALKBH9B (Q9SL49; experimental; PMID:28923956); ALKBH10B (Q9ZT92; experimental; PMID:29180595)
- Cryphonectria parasitica (strain ATCC 38755 / EP155): ALKBH (A0A9P4XUZ4; physiological direction left-to-right; experimental; PMID:39611846)
- Homo sapiens (Human): ALKBH5 (Q6P6C2; physiological direction left-to-right; experimental; PMID:24616105, PMID:34048572, PMID:36944332, PMID:37257451); FTO (Q9C0B1; experimental; PMID:25452335, PMID:26457839, PMID:30197295, PMID:22002720)
- Bos taurus (Bovine): ALKBH5 (E1BH29; physiological direction left-to-right; by similarity)
- Canis lupus familiaris (Dog) (Canis familiaris): FTO (F1PLN3; by similarity)
- Danio rerio (Zebrafish) (Brachydanio rerio): alkbh5 (Q08BA6; physiological direction left-to-right; by similarity)
- Mus musculus (Mouse): Alkbh5 (Q3TSG4; physiological direction left-to-right; curator inference; PMID:29279410, PMID:35939687, PMID:36859428); Fto (Q8BGW1; curator inference; PMID:23817550)
- Pongo abelii (Sumatran orangutan) (Pongo pygmaeus abelii): FTO (Q5R7X0; by similarity)
- Pyricularia oryzae (strain 70-15 / ATCC MYA-4617 / FGSC 8958) (Rice blast fungus) (Magnaporthe oryzae): ALKB1 (G4MZ21; physiological direction left-to-right; by similarity)
- Rattus norvegicus (Rat): Alkbh5 (D3ZKD3; physiological direction left-to-right; by similarity); Fto (Q2A121; by similarity)
- Xenopus laevis (African clawed frog): fto (Q68F54; by similarity); alkbh5 (Q6GPB5; physiological direction left-to-right; by similarity)
- Xenopus tropicalis (Western clawed frog) (Silurana tropicalis): alkbh5 (Q66JG8; physiological direction left-to-right; by similarity)

Literature: PMID:20376003, PMID:22002720, PMID:18775698, PMID:24778178, PMID:23177736, PMID:24489119, PMID:24616105

Enzyme classification: EC 1.14.11.53, mRNA N(6)-methyladenine demethylase
Gene Ontology function: GO:1990931 mRNA N6-methyladenosine dioxygenase activity
Cross-references: MetaCyc RXN-17811
Rhea entry RHEA:49520.
